1,4-bis(4-hydroxyiminomethylpyridinium)butane dibromide
Mus musculus, Comparative Toxicogenomics Database, MeSH C515196

Interactions in context:
- [Malathion co-treated with 1,4-bis(4-hydroxyiminomethylpyridinium)butane dibromide] results in increased activity of CAT protein (PMID 21723318)
